# Beta-adrenergic receptor kinase 2 (gene ADRBK2, UniProt P26818, BMDBP00166)

Organism: Bos taurus
Type: enzyme
EC: 2.7.11.16, 2.7.11.15
General function: Involved in ATP binding
Specific function: Specifically phosphorylates the agonist-occupied form of the beta-adrenergic and closely related receptors, probably inducing a desensitization of them.

## Associated metabolites
ADP; Phosphate